Network: NPHS1/NEPH interactions
KEGG network element N01961, Homo sapiens
Type: Reference

[Definition]
(NPHS1,NEPH1/2) == (NPHS1,NEPH1/2) -> (NPHS2,CD2AP,TRPC6)

[Steps]
1. (NPHS1,NEPH1/2) (NPHS1, KIRREL1, KIRREL3) forms a complex with (NPHS1,NEPH1/2).
2. (NPHS1,NEPH1/2) activates (NPHS2,CD2AP,TRPC6).

[Genes]
- NPHS1; NPHS1 adhesion molecule, nephrin (GeneID 4868)
- KIRREL1; kirre like nephrin family adhesion molecule 1 (GeneID 55243)
- KIRREL3; kirre like nephrin family adhesion molecule 3 (GeneID 84623)
- NPHS2; NPHS2 stomatin family member, podocin (GeneID 7827)
- CD2AP; CD2 associated protein (GeneID 23607)
- TRPC6; transient receptor potential cation channel subfamily C member 6 (GeneID 7225)

[Network maps]
- IgSF CAM signaling (nt06546)

[Pathways]
- IGSF CAM signaling (hsa04517)

[References]
- Kostovska I et al. Nephrinuria and podocytopathies. Adv Clin Chem 108:1-36 (2022) doi:10.1016/bs.acc.2021.08.001
- Kawachi H and Fukusumi Y. New insight into podocyte slit diaphragm, a therapeutic target of proteinuria. Clin Exp Nephrol 24:193-204 (2020) doi:10.1007/s10157-020-01854-3
- Inoue K and Ishibe S. Podocyte endocytosis in the regulation of the glomerular filtration barrier. Am J Physiol Renal Physiol 309:F398-405 (2015) doi:10.1152/ajprenal.00136.2015
